7-hydroxyquinoline
Oryctolagus cuniculus, Comparative Toxicogenomics Database, MeSH C547246

Effects on cell and tissue processes:
- [Dexamethasone results in increased xenobiotic metabolic process] which results in increased chemical synthesis of 7-hydroxyquinoline, in Lacrimal Apparatus (PMID 16303967)
